Reaction: CTP + 2-C-Methyl-D-erythritol 4-phosphate <-> Diphosphate + 4-(Cytidine 5'-diphospho)-2-C-methyl-D-erythritol (SABIO-RK)
Pathways: Biosynthesis of secondary metabolites; Metabolic pathways; Terpenoid backbone biosynthesis
KEGG Reaction: R05633
MetaNetX Reaction: MNXR153217
Rhea Reaction: 13429
MetaCyc Reaction: 2.7.7.60-RXN

Arabidopsis thaliana: 2-C-methyl-D-erythritol 4-phosphate cytidylyltransferase (EC 2.7.7.60).
  - CTP + 2-C-Methyl-D-erythritol 4-phosphate => Diphosphate + 4-(Cytidine 5'-diphospho)-2-C-methyl-D-erythritol; rate law Michaelis-Menten; recombinant; pH 8, 37 °C; kcat 26 s^-1, Km(2-C-Methyl-D-erythritol 4-phosphate) 0.0005 M, Vmax 0.001117 mol s^-1 g^-1, concentration(CTP) 0.001 M
  - CTP + 2-C-Methyl-D-erythritol 4-phosphate => 4-(Cytidine 5'-diphospho)-2-C-methyl-D-erythritol + Diphosphate; rate law Michaelis-Menten; recombinant; pH 8, 37 °C; Km(CTP) 0.000114 M, Vmax 0.001117 mol s^-1 g^-1, concentration(2-C-Methyl-D-erythritol 4-phosphate) 0.001 M, kcat 26 s^-1
Escherichia coli: 2-C-methyl-D-erythritol 4-phosphate cytidylyltransferase (EC 2.7.7.60), ispD (Q46893). Source: Cytidine 5'-triphosphate-dependent biosynthesis of isoprenoids: YgbP protein of Escherichia coli catalyzes the formation of 4-diphosphocytidyl-2-C-methylerythritol (PMID 10518523).
  - CTP + 2-C-Methyl-D-erythritol 4-phosphate => Diphosphate + 4-(Cytidine 5'-diphospho)-2-C-methyl-D-erythritol; cofactor Mg2+; recombinant; pH 8; Km(2-C-Methyl-D-erythritol 4-phosphate) 3.14e-06 M, specific enz. activity 0.0003833 mol s^-1 g^-1, Km(CTP) 0.000131 M, concentration(CTP) 0.0002 M, concentration(Mg2+) 0.005 M, concentration(2-C-Methyl-D-erythritol 4-phosphate) 0.0002 M
Escherichia coli: 2-C-methyl-D-erythritol 4-phosphate cytidylyltransferase (EC 2.7.7.60), ispD (Q46893). Source: Functional expression and characterization of EryA, the erythritol kinase of Brucella abortus, and enzymatic synthesis of L-erythritol-4-phosphate (PMID 12639570).
  - 2-C-Methyl-D-erythritol 4-phosphate + CTP => Diphosphate + 4-(Cytidine 5'-diphospho)-2-C-methyl-D-erythritol; inhibited by D-Erythritol 1-phosphate; rate law Competitive inhibition; 22 °C; concentration(CTP) 0.005 M, concentration(D-Erythritol 1-phosphate) 0 to 0.1 M, concentration(unknown compound) 0.000218 mg/ml, Ki(D-Erythritol 1-phosphate) 0.24 ± 0.017 M, concentration(2-C-Methyl-D-erythritol 4-phosphate) 0.0001 to 0.005 M
Escherichia coli: 2-C-methyl-D-erythritol 4-phosphate cytidylyltransferase (EC 2.7.7.60), ispD (Q46893), ispD (Q8FEJ5), ispD (Q8X7Y4). Source: Kinetic analysis of Escherichia coli 2-C-methyl-D-erythritol-4-phosphate cytidyltransferase, wild type and mutants, reveals roles of active site amino acids (PMID 15379557).
  - 2-C-Methyl-D-erythritol 4-phosphate + CTP => Diphosphate + 4-(Cytidine 5'-diphospho)-2-C-methyl-D-erythritol
  - CTP + 2-C-Methyl-D-erythritol 4-phosphate => 4-(Cytidine 5'-diphospho)-2-C-methyl-D-erythritol + Diphosphate
  - CTP + 2-C-Methyl-D-erythritol 4-phosphate => Diphosphate + 4-(Cytidine 5'-diphospho)-2-C-methyl-D-erythritol
  values for wildtype, pH 6.5, 23.0 °C: Km(2-C-Methyl-D-erythritol 4-phosphate) 0.00037 M, Km(CTP) 0.00076 M, kcat(2-C-Methyl-D-erythritol 4-phosphate) 48.4 s^-1, kcat(CTP) 48.4 s^-1, kcat(2-C-Methyl-D-erythritol 4-phosphate) 25.9 s^-1, kcat(CTP) 25.9 s^-1, kcat(CTP) 54.1 s^-1, kcat/Km(2-C-Methyl-D-erythritol 4-phosphate) 1.31e+05 M^-1 s^-1, kcat/Km(CTP) 7.1e+04 M^-1 s^-1
  values for mutant T140V, pH 6.5, 23.0 °C: Km(2-C-Methyl-D-erythritol 4-phosphate) 0.049 M, Km(CTP) 0.002 M, kcat(2-C-Methyl-D-erythritol 4-phosphate) 4 s^-1, kcat(CTP) 4 s^-1, kcat(2-C-Methyl-D-erythritol 4-phosphate) 2.7 s^-1, kcat(CTP) 2.7 s^-1, kcat(CTP) 1.21 s^-1, kcat(2-C-Methyl-D-erythritol 4-phosphate) 1.21 s^-1, kcat(CTP) 1.8 s^-1, kcat(2-C-Methyl-D-erythritol 4-phosphate) 1.8 s^-1, kcat/Km(2-C-Methyl-D-erythritol 4-phosphate) 80 M^-1 s^-1, kcat/Km(CTP) 900 M^-1 s^-1
  values for mutant R109A, pH 6.5, 23.0 °C: Km(2-C-Methyl-D-erythritol 4-phosphate) 0.1315 M, Km(CTP) 0.003 M, kcat(2-C-Methyl-D-erythritol 4-phosphate) 0.4 s^-1, kcat(CTP) 0.4 s^-1, kcat(2-C-Methyl-D-erythritol 4-phosphate) 0.27 s^-1, kcat(CTP) 0.27 s^-1, kcat(2-C-Methyl-D-erythritol 4-phosphate) 0.17 s^-1, kcat(CTP) 0.17 s^-1, kcat(2-C-Methyl-D-erythritol 4-phosphate) 0.26 s^-1, kcat(CTP) 0.26 s^-1, kcat/Km(2-C-Methyl-D-erythritol 4-phosphate) 3 M^-1 s^-1, kcat/Km(CTP) 100 M^-1 s^-1
  values for mutant D106E, pH 6.5, 23.0 °C: Km(CTP) 0.0014 M, Km(2-C-Methyl-D-erythritol 4-phosphate) 0.0155 M, kcat(CTP) 0.9 s^-1, kcat(2-C-Methyl-D-erythritol 4-phosphate) 0.9 s^-1, kcat(CTP) 0.54 s^-1, kcat(2-C-Methyl-D-erythritol 4-phosphate) 0.54 s^-1, kcat(CTP) 0.93 s^-1, kcat/Km(2-C-Methyl-D-erythritol 4-phosphate) 60 M^-1 s^-1, kcat/Km(CTP) 660 M^-1 s^-1
  values for mutant K27S, pH 6.5, 23.0 °C: Km(2-C-Methyl-D-erythritol 4-phosphate) 0.003 M, Km(CTP) 0.0011 M, kcat(2-C-Methyl-D-erythritol 4-phosphate) 0.04 s^-1, kcat(CTP) 0.04 s^-1, kcat(2-C-Methyl-D-erythritol 4-phosphate) 0.75 s^-1, kcat(CTP) 0.75 s^-1, kcat(CTP) 2.05 s^-1, kcat/Km(2-C-Methyl-D-erythritol 4-phosphate) 250 M^-1 s^-1, kcat/Km(CTP) 500 M^-1 s^-1
  values for mutant R20K, pH 6.5, 23.0 °C: Km(2-C-Methyl-D-erythritol 4-phosphate) 0.00031 M, Km(CTP) 0.0037 M, kcat(2-C-Methyl-D-erythritol 4-phosphate) 6.7 s^-1, kcat(CTP) 6.7 s^-1, kcat(2-C-Methyl-D-erythritol 4-phosphate) 21.4 s^-1, kcat(CTP) 21.4 s^-1, kcat(CTP) 53.6 s^-1, kcat/Km(2-C-Methyl-D-erythritol 4-phosphate) 6.9e+04 M^-1 s^-1, kcat/Km(CTP) 1.45e+04 M^-1 s^-1
  values for mutant R20A, pH 6.5, 23.0 °C: Km(CTP) 0.0066 M, Km(2-C-Methyl-D-erythritol 4-phosphate) 0.00328 M, kcat(CTP) 22.6 s^-1, kcat(2-C-Methyl-D-erythritol 4-phosphate) 22.6 s^-1, kcat(CTP) 52.7 s^-1, kcat(2-C-Methyl-D-erythritol 4-phosphate) 52.7 s^-1, kcat(CTP) 40.2 s^-1, kcat/Km(2-C-Methyl-D-erythritol 4-phosphate) 1.6e+04 M^-1 s^-1, kcat/Km(CTP) 6000 M^-1 s^-1
  values for mutant R19K, pH 6.5, 23.0 °C: Km(2-C-Methyl-D-erythritol 4-phosphate) 0.00074 M, Km(CTP) 0.00085 M, Km(CTP) 0.0028 M, kcat(2-C-Methyl-D-erythritol 4-phosphate) 23.2 s^-1, kcat(CTP) 23.2 s^-1, kcat(2-C-Methyl-D-erythritol 4-phosphate) 47.2 s^-1, kcat(CTP) 47.2 s^-1, kcat(CTP) 46.4 s^-1, kcat(CTP) 27.5 s^-1, kcat/Km(2-C-Methyl-D-erythritol 4-phosphate) 6.4e+04 M^-1 s^-1, kcat/Km(CTP) 5.46e+04 M^-1 s^-1, kcat/Km(CTP) 1e+04 M^-1 s^-1
  values for mutant R19A, pH 6.5, 23.0 °C: Km(2-C-Methyl-D-erythritol 4-phosphate) 0.00298 M, Km(CTP) 0.0028 M, kcat(2-C-Methyl-D-erythritol 4-phosphate) 19.6 s^-1, kcat(CTP) 19.6 s^-1, kcat(2-C-Methyl-D-erythritol 4-phosphate) 36.8 s^-1, kcat(CTP) 36.8 s^-1, kcat/Km(2-C-Methyl-D-erythritol 4-phosphate) 1.2e+04 M^-1 s^-1
Escherichia coli: 2-C-methyl-D-erythritol 4-phosphate cytidylyltransferase (EC 2.7.7.60), ispD (Q46893), ispD (Q8X7Y4), ispD (Q8FEJ5). Source: Kinetic analysis of Escherichia coli 2-C-methyl-D-erythritol-4-phosphate cytidyltransferase, wild type and mutants, reveals roles of active site amino acids (PMID 15379557).
  - CTP + 2-C-Methyl-D-erythritol 4-phosphate => Diphosphate + 4-(Cytidine 5'-diphospho)-2-C-methyl-D-erythritol
  - 2-C-Methyl-D-erythritol 4-phosphate + CTP => Diphosphate + 4-(Cytidine 5'-diphospho)-2-C-methyl-D-erythritol
  - CTP + 2-C-Methyl-D-erythritol 4-phosphate => 4-(Cytidine 5'-diphospho)-2-C-methyl-D-erythritol + Diphosphate
  values for wildtype, pH 6.5, 23.0 °C: Km(2-C-Methyl-D-erythritol 4-phosphate) 0.00037 M, Km(CTP) 0.00076 M, kcat(2-C-Methyl-D-erythritol 4-phosphate) 48.4 s^-1, kcat(CTP) 48.4 s^-1, kcat(2-C-Methyl-D-erythritol 4-phosphate) 25.9 s^-1, kcat(CTP) 25.9 s^-1, kcat(CTP) 54.1 s^-1, kcat/Km(2-C-Methyl-D-erythritol 4-phosphate) 1.31e+05 M^-1 s^-1, kcat/Km(CTP) 7.1e+04 M^-1 s^-1
  values for mutant T140V, pH 6.5, 23.0 °C: Km(2-C-Methyl-D-erythritol 4-phosphate) 0.049 M, Km(CTP) 0.002 M, kcat(2-C-Methyl-D-erythritol 4-phosphate) 4 s^-1, kcat(CTP) 4 s^-1, kcat(2-C-Methyl-D-erythritol 4-phosphate) 2.7 s^-1, kcat(CTP) 2.7 s^-1, kcat(CTP) 1.21 s^-1, kcat(2-C-Methyl-D-erythritol 4-phosphate) 1.21 s^-1, kcat(CTP) 1.8 s^-1, kcat(2-C-Methyl-D-erythritol 4-phosphate) 1.8 s^-1, kcat/Km(2-C-Methyl-D-erythritol 4-phosphate) 80 M^-1 s^-1, kcat/Km(CTP) 900 M^-1 s^-1
  values for mutant R109A, pH 6.5, 23.0 °C: Km(2-C-Methyl-D-erythritol 4-phosphate) 0.1315 M, Km(CTP) 0.003 M, kcat(2-C-Methyl-D-erythritol 4-phosphate) 0.4 s^-1, kcat(CTP) 0.4 s^-1, kcat(2-C-Methyl-D-erythritol 4-phosphate) 0.27 s^-1, kcat(CTP) 0.27 s^-1, kcat(2-C-Methyl-D-erythritol 4-phosphate) 0.17 s^-1, kcat(CTP) 0.17 s^-1, kcat(2-C-Methyl-D-erythritol 4-phosphate) 0.26 s^-1, kcat(CTP) 0.26 s^-1, kcat/Km(2-C-Methyl-D-erythritol 4-phosphate) 3 M^-1 s^-1, kcat/Km(CTP) 100 M^-1 s^-1
  values for mutant D106E, pH 6.5, 23.0 °C: Km(CTP) 0.0014 M, Km(2-C-Methyl-D-erythritol 4-phosphate) 0.0155 M, kcat(CTP) 0.9 s^-1, kcat(2-C-Methyl-D-erythritol 4-phosphate) 0.9 s^-1, kcat(CTP) 0.54 s^-1, kcat(2-C-Methyl-D-erythritol 4-phosphate) 0.54 s^-1, kcat(CTP) 0.93 s^-1, kcat/Km(2-C-Methyl-D-erythritol 4-phosphate) 60 M^-1 s^-1, kcat/Km(CTP) 660 M^-1 s^-1
  values for mutant K27S, pH 6.5, 23.0 °C: Km(2-C-Methyl-D-erythritol 4-phosphate) 0.003 M, Km(CTP) 0.0011 M, kcat(2-C-Methyl-D-erythritol 4-phosphate) 0.04 s^-1, kcat(CTP) 0.04 s^-1, kcat(2-C-Methyl-D-erythritol 4-phosphate) 0.75 s^-1, kcat(CTP) 0.75 s^-1, kcat(CTP) 2.05 s^-1, kcat/Km(2-C-Methyl-D-erythritol 4-phosphate) 250 M^-1 s^-1, kcat/Km(CTP) 500 M^-1 s^-1
  values for mutant R20K, pH 6.5, 23.0 °C: Km(2-C-Methyl-D-erythritol 4-phosphate) 0.00031 M, Km(CTP) 0.0037 M, kcat(2-C-Methyl-D-erythritol 4-phosphate) 6.7 s^-1, kcat(CTP) 6.7 s^-1, kcat(2-C-Methyl-D-erythritol 4-phosphate) 21.4 s^-1, kcat(CTP) 21.4 s^-1, kcat(CTP) 53.6 s^-1, kcat/Km(2-C-Methyl-D-erythritol 4-phosphate) 6.9e+04 M^-1 s^-1, kcat/Km(CTP) 1.45e+04 M^-1 s^-1
  values for mutant R20A, pH 6.5, 23.0 °C: Km(CTP) 0.0066 M, Km(2-C-Methyl-D-erythritol 4-phosphate) 0.00328 M, kcat(CTP) 22.6 s^-1, kcat(2-C-Methyl-D-erythritol 4-phosphate) 22.6 s^-1, kcat(CTP) 52.7 s^-1, kcat(2-C-Methyl-D-erythritol 4-phosphate) 52.7 s^-1, kcat(CTP) 40.2 s^-1, kcat/Km(2-C-Methyl-D-erythritol 4-phosphate) 1.6e+04 M^-1 s^-1, kcat/Km(CTP) 6000 M^-1 s^-1
  values for mutant R19K, pH 6.5, 23.0 °C: Km(2-C-Methyl-D-erythritol 4-phosphate) 0.00074 M, Km(CTP) 0.00085 M, Km(CTP) 0.0028 M, kcat(2-C-Methyl-D-erythritol 4-phosphate) 23.2 s^-1, kcat(CTP) 23.2 s^-1, kcat(2-C-Methyl-D-erythritol 4-phosphate) 47.2 s^-1, kcat(CTP) 47.2 s^-1, kcat(CTP) 46.4 s^-1, kcat(CTP) 27.5 s^-1, kcat/Km(2-C-Methyl-D-erythritol 4-phosphate) 6.4e+04 M^-1 s^-1, kcat/Km(CTP) 5.46e+04 M^-1 s^-1, kcat/Km(CTP) 1e+04 M^-1 s^-1
  values for mutant R19A, pH 6.5, 23.0 °C: Km(2-C-Methyl-D-erythritol 4-phosphate) 0.00298 M, Km(CTP) 0.0028 M, kcat(2-C-Methyl-D-erythritol 4-phosphate) 19.6 s^-1, kcat(CTP) 19.6 s^-1, kcat(2-C-Methyl-D-erythritol 4-phosphate) 36.8 s^-1, kcat(CTP) 36.8 s^-1, kcat/Km(2-C-Methyl-D-erythritol 4-phosphate) 1.2e+04 M^-1 s^-1
Escherichia coli: 2-C-methyl-D-erythritol 4-phosphate cytidylyltransferase (EC 2.7.7.60), ispD (Q8FEJ5), ispD (Q46893), ispD (Q8X7Y4). Source: Kinetic analysis of Escherichia coli 2-C-methyl-D-erythritol-4-phosphate cytidyltransferase, wild type and mutants, reveals roles of active site amino acids (PMID 15379557).
  - 2-C-Methyl-D-erythritol 4-phosphate + CTP => 4-(Cytidine 5'-diphospho)-2-C-methyl-D-erythritol + Diphosphate
  values for wildtype, pH 6.5, 23.0 °C: Km(2-C-Methyl-D-erythritol 4-phosphate) 0.00037 M, Km(CTP) 0.00076 M, kcat(2-C-Methyl-D-erythritol 4-phosphate) 48.4 s^-1, kcat(CTP) 48.4 s^-1, kcat(2-C-Methyl-D-erythritol 4-phosphate) 25.9 s^-1, kcat(CTP) 25.9 s^-1, kcat(CTP) 54.1 s^-1, kcat/Km(2-C-Methyl-D-erythritol 4-phosphate) 1.31e+05 M^-1 s^-1, kcat/Km(CTP) 7.1e+04 M^-1 s^-1
  values for mutant T140V, pH 6.5, 23.0 °C: Km(2-C-Methyl-D-erythritol 4-phosphate) 0.049 M, Km(CTP) 0.002 M, kcat(2-C-Methyl-D-erythritol 4-phosphate) 4 s^-1, kcat(CTP) 4 s^-1, kcat(2-C-Methyl-D-erythritol 4-phosphate) 2.7 s^-1, kcat(CTP) 2.7 s^-1, kcat(CTP) 1.21 s^-1, kcat(2-C-Methyl-D-erythritol 4-phosphate) 1.21 s^-1, kcat(CTP) 1.8 s^-1, kcat(2-C-Methyl-D-erythritol 4-phosphate) 1.8 s^-1, kcat/Km(2-C-Methyl-D-erythritol 4-phosphate) 80 M^-1 s^-1, kcat/Km(CTP) 900 M^-1 s^-1
  values for mutant R109A, pH 6.5, 23.0 °C: Km(2-C-Methyl-D-erythritol 4-phosphate) 0.1315 M, Km(CTP) 0.003 M, kcat(2-C-Methyl-D-erythritol 4-phosphate) 0.4 s^-1, kcat(CTP) 0.4 s^-1, kcat(2-C-Methyl-D-erythritol 4-phosphate) 0.27 s^-1, kcat(CTP) 0.27 s^-1, kcat(2-C-Methyl-D-erythritol 4-phosphate) 0.17 s^-1, kcat(CTP) 0.17 s^-1, kcat(2-C-Methyl-D-erythritol 4-phosphate) 0.26 s^-1, kcat(CTP) 0.26 s^-1, kcat/Km(2-C-Methyl-D-erythritol 4-phosphate) 3 M^-1 s^-1, kcat/Km(CTP) 100 M^-1 s^-1
  values for mutant D106E, pH 6.5, 23.0 °C: Km(CTP) 0.0014 M, Km(2-C-Methyl-D-erythritol 4-phosphate) 0.0155 M, kcat(CTP) 0.9 s^-1, kcat(2-C-Methyl-D-erythritol 4-phosphate) 0.9 s^-1, kcat(CTP) 0.54 s^-1, kcat(2-C-Methyl-D-erythritol 4-phosphate) 0.54 s^-1, kcat(CTP) 0.93 s^-1, kcat/Km(2-C-Methyl-D-erythritol 4-phosphate) 60 M^-1 s^-1, kcat/Km(CTP) 660 M^-1 s^-1
  values for mutant K27S, pH 6.5, 23.0 °C: Km(2-C-Methyl-D-erythritol 4-phosphate) 0.003 M, Km(CTP) 0.0011 M, kcat(2-C-Methyl-D-erythritol 4-phosphate) 0.04 s^-1, kcat(CTP) 0.04 s^-1, kcat(2-C-Methyl-D-erythritol 4-phosphate) 0.75 s^-1, kcat(CTP) 0.75 s^-1, kcat(CTP) 2.05 s^-1, kcat/Km(2-C-Methyl-D-erythritol 4-phosphate) 250 M^-1 s^-1, kcat/Km(CTP) 500 M^-1 s^-1
  values for mutant R20K, pH 6.5, 23.0 °C: Km(2-C-Methyl-D-erythritol 4-phosphate) 0.00031 M, Km(CTP) 0.0037 M, kcat(2-C-Methyl-D-erythritol 4-phosphate) 6.7 s^-1, kcat(CTP) 6.7 s^-1, kcat(2-C-Methyl-D-erythritol 4-phosphate) 21.4 s^-1, kcat(CTP) 21.4 s^-1, kcat(CTP) 53.6 s^-1, kcat/Km(2-C-Methyl-D-erythritol 4-phosphate) 6.9e+04 M^-1 s^-1, kcat/Km(CTP) 1.45e+04 M^-1 s^-1
  values for mutant R20A, pH 6.5, 23.0 °C: Km(CTP) 0.0066 M, Km(2-C-Methyl-D-erythritol 4-phosphate) 0.00328 M, kcat(CTP) 22.6 s^-1, kcat(2-C-Methyl-D-erythritol 4-phosphate) 22.6 s^-1, kcat(CTP) 52.7 s^-1, kcat(2-C-Methyl-D-erythritol 4-phosphate) 52.7 s^-1, kcat(CTP) 40.2 s^-1, kcat/Km(2-C-Methyl-D-erythritol 4-phosphate) 1.6e+04 M^-1 s^-1, kcat/Km(CTP) 6000 M^-1 s^-1
  values for mutant R19K, pH 6.5, 23.0 °C: Km(2-C-Methyl-D-erythritol 4-phosphate) 0.00074 M, Km(CTP) 0.00085 M, Km(CTP) 0.0028 M, kcat(2-C-Methyl-D-erythritol 4-phosphate) 23.2 s^-1, kcat(CTP) 23.2 s^-1, kcat(2-C-Methyl-D-erythritol 4-phosphate) 47.2 s^-1, kcat(CTP) 47.2 s^-1, kcat(CTP) 46.4 s^-1, kcat(CTP) 27.5 s^-1, kcat/Km(2-C-Methyl-D-erythritol 4-phosphate) 6.4e+04 M^-1 s^-1, kcat/Km(CTP) 5.46e+04 M^-1 s^-1, kcat/Km(CTP) 1e+04 M^-1 s^-1
  values for mutant R19A, pH 6.5, 23.0 °C: Km(2-C-Methyl-D-erythritol 4-phosphate) 0.00298 M, Km(CTP) 0.0028 M, kcat(2-C-Methyl-D-erythritol 4-phosphate) 19.6 s^-1, kcat(CTP) 19.6 s^-1, kcat(2-C-Methyl-D-erythritol 4-phosphate) 36.8 s^-1, kcat(CTP) 36.8 s^-1, kcat/Km(2-C-Methyl-D-erythritol 4-phosphate) 1.2e+04 M^-1 s^-1
Escherichia coli: 2-C-methyl-D-erythritol 4-phosphate cytidylyltransferase (EC 2.7.7.60), ispD (Q8FEJ5), ispD (Q8X7Y4), ispD (Q46893). Source: Kinetic analysis of Escherichia coli 2-C-methyl-D-erythritol-4-phosphate cytidyltransferase, wild type and mutants, reveals roles of active site amino acids (PMID 15379557).
  - CTP + 2-C-Methyl-D-erythritol 4-phosphate => 4-(Cytidine 5'-diphospho)-2-C-methyl-D-erythritol + Diphosphate; rate law Sequential Bi Bi with substrate inhibition; recombinant; pH 6.5, 23 °C; concentration(2-C-Methyl-D-erythritol 4-phosphate) 0.0001 to 0.112 M, Km(2-C-Methyl-D-erythritol 4-phosphate) 0.00037 ± 6e-05 M, Km(CTP) 0.00076 ± 6e-05 M, kcat/Km(2-C-Methyl-D-erythritol 4-phosphate) 1.31e+05 M^-1 s^-1, concentration(CTP) 0.0076 M, kcat 48.4 ± 11 s^-1, Ki(CTP) 0.0196 ± 0.0055 M, kcat 25.9 ± 5.9 s^-1
  - CTP + 2-C-Methyl-D-erythritol 4-phosphate => Diphosphate + 4-(Cytidine 5'-diphospho)-2-C-methyl-D-erythritol
  - 2-C-Methyl-D-erythritol 4-phosphate + CTP => Diphosphate + 4-(Cytidine 5'-diphospho)-2-C-methyl-D-erythritol; rate law Substrate inhibition; recombinant; pH 6.5, 23 °C; kcat/Km(CTP) 7.1e+04 M^-1 s^-1, Km(CTP) 0.00076 ± 6e-05 M, concentration(2-C-Methyl-D-erythritol 4-phosphate) 0.0037 M, Ki(CTP) 0.0196 ± 0.0055 M, concentration(CTP) 0.0002 to 0.082 M, kcat 54.1 ± 28 s^-1
Escherichia coli: 2-C-methyl-D-erythritol 4-phosphate cytidylyltransferase (EC 2.7.7.60), ispD (Q8X7Y4), ispD (Q46893), ispD (Q8FEJ5). Source: Kinetic analysis of Escherichia coli 2-C-methyl-D-erythritol-4-phosphate cytidyltransferase, wild type and mutants, reveals roles of active site amino acids (PMID 15379557).
  - 2-C-Methyl-D-erythritol 4-phosphate + CTP => Diphosphate + 4-(Cytidine 5'-diphospho)-2-C-methyl-D-erythritol
  - 2-C-Methyl-D-erythritol 4-phosphate + CTP => 4-(Cytidine 5'-diphospho)-2-C-methyl-D-erythritol + Diphosphate
  - CTP + 2-C-Methyl-D-erythritol 4-phosphate => Diphosphate + 4-(Cytidine 5'-diphospho)-2-C-methyl-D-erythritol
  values for wildtype, pH 6.5, 23.0 °C: Km(2-C-Methyl-D-erythritol 4-phosphate) 0.00037 M, Km(CTP) 0.00076 M, kcat(2-C-Methyl-D-erythritol 4-phosphate) 48.4 s^-1, kcat(CTP) 48.4 s^-1, kcat(2-C-Methyl-D-erythritol 4-phosphate) 25.9 s^-1, kcat(CTP) 25.9 s^-1, kcat(CTP) 54.1 s^-1, kcat/Km(2-C-Methyl-D-erythritol 4-phosphate) 1.31e+05 M^-1 s^-1, kcat/Km(CTP) 7.1e+04 M^-1 s^-1
  values for mutant T140V, pH 6.5, 23.0 °C: Km(2-C-Methyl-D-erythritol 4-phosphate) 0.049 M, Km(CTP) 0.002 M, kcat(2-C-Methyl-D-erythritol 4-phosphate) 4 s^-1, kcat(CTP) 4 s^-1, kcat(2-C-Methyl-D-erythritol 4-phosphate) 2.7 s^-1, kcat(CTP) 2.7 s^-1, kcat(CTP) 1.21 s^-1, kcat(2-C-Methyl-D-erythritol 4-phosphate) 1.21 s^-1, kcat(CTP) 1.8 s^-1, kcat(2-C-Methyl-D-erythritol 4-phosphate) 1.8 s^-1, kcat/Km(2-C-Methyl-D-erythritol 4-phosphate) 80 M^-1 s^-1, kcat/Km(CTP) 900 M^-1 s^-1
  values for mutant R109A, pH 6.5, 23.0 °C: Km(2-C-Methyl-D-erythritol 4-phosphate) 0.1315 M, Km(CTP) 0.003 M, kcat(2-C-Methyl-D-erythritol 4-phosphate) 0.4 s^-1, kcat(CTP) 0.4 s^-1, kcat(2-C-Methyl-D-erythritol 4-phosphate) 0.27 s^-1, kcat(CTP) 0.27 s^-1, kcat(2-C-Methyl-D-erythritol 4-phosphate) 0.17 s^-1, kcat(CTP) 0.17 s^-1, kcat(2-C-Methyl-D-erythritol 4-phosphate) 0.26 s^-1, kcat(CTP) 0.26 s^-1, kcat/Km(2-C-Methyl-D-erythritol 4-phosphate) 3 M^-1 s^-1, kcat/Km(CTP) 100 M^-1 s^-1
  values for mutant D106E, pH 6.5, 23.0 °C: Km(CTP) 0.0014 M, Km(2-C-Methyl-D-erythritol 4-phosphate) 0.0155 M, kcat(CTP) 0.9 s^-1, kcat(2-C-Methyl-D-erythritol 4-phosphate) 0.9 s^-1, kcat(CTP) 0.54 s^-1, kcat(2-C-Methyl-D-erythritol 4-phosphate) 0.54 s^-1, kcat(CTP) 0.93 s^-1, kcat/Km(2-C-Methyl-D-erythritol 4-phosphate) 60 M^-1 s^-1, kcat/Km(CTP) 660 M^-1 s^-1
  values for mutant K27S, pH 6.5, 23.0 °C: Km(2-C-Methyl-D-erythritol 4-phosphate) 0.003 M, Km(CTP) 0.0011 M, kcat(2-C-Methyl-D-erythritol 4-phosphate) 0.04 s^-1, kcat(CTP) 0.04 s^-1, kcat(2-C-Methyl-D-erythritol 4-phosphate) 0.75 s^-1, kcat(CTP) 0.75 s^-1, kcat(CTP) 2.05 s^-1, kcat/Km(2-C-Methyl-D-erythritol 4-phosphate) 250 M^-1 s^-1, kcat/Km(CTP) 500 M^-1 s^-1
  values for mutant R20K, pH 6.5, 23.0 °C: Km(2-C-Methyl-D-erythritol 4-phosphate) 0.00031 M, Km(CTP) 0.0037 M, kcat(2-C-Methyl-D-erythritol 4-phosphate) 6.7 s^-1, kcat(CTP) 6.7 s^-1, kcat(2-C-Methyl-D-erythritol 4-phosphate) 21.4 s^-1, kcat(CTP) 21.4 s^-1, kcat(CTP) 53.6 s^-1, kcat/Km(2-C-Methyl-D-erythritol 4-phosphate) 6.9e+04 M^-1 s^-1, kcat/Km(CTP) 1.45e+04 M^-1 s^-1
  values for mutant R20A, pH 6.5, 23.0 °C: Km(CTP) 0.0066 M, Km(2-C-Methyl-D-erythritol 4-phosphate) 0.00328 M, kcat(CTP) 22.6 s^-1, kcat(2-C-Methyl-D-erythritol 4-phosphate) 22.6 s^-1, kcat(CTP) 52.7 s^-1, kcat(2-C-Methyl-D-erythritol 4-phosphate) 52.7 s^-1, kcat(CTP) 40.2 s^-1, kcat/Km(2-C-Methyl-D-erythritol 4-phosphate) 1.6e+04 M^-1 s^-1, kcat/Km(CTP) 6000 M^-1 s^-1
  values for mutant R19K, pH 6.5, 23.0 °C: Km(2-C-Methyl-D-erythritol 4-phosphate) 0.00074 M, Km(CTP) 0.00085 M, Km(CTP) 0.0028 M, kcat(2-C-Methyl-D-erythritol 4-phosphate) 23.2 s^-1, kcat(CTP) 23.2 s^-1, kcat(2-C-Methyl-D-erythritol 4-phosphate) 47.2 s^-1, kcat(CTP) 47.2 s^-1, kcat(CTP) 46.4 s^-1, kcat(CTP) 27.5 s^-1, kcat/Km(2-C-Methyl-D-erythritol 4-phosphate) 6.4e+04 M^-1 s^-1, kcat/Km(CTP) 5.46e+04 M^-1 s^-1, kcat/Km(CTP) 1e+04 M^-1 s^-1
  values for mutant R19A, pH 6.5, 23.0 °C: Km(2-C-Methyl-D-erythritol 4-phosphate) 0.00298 M, Km(CTP) 0.0028 M, kcat(2-C-Methyl-D-erythritol 4-phosphate) 19.6 s^-1, kcat(CTP) 19.6 s^-1, kcat(2-C-Methyl-D-erythritol 4-phosphate) 36.8 s^-1, kcat(CTP) 36.8 s^-1, kcat/Km(2-C-Methyl-D-erythritol 4-phosphate) 1.2e+04 M^-1 s^-1
Escherichia coli: 2-C-methyl-D-erythritol 4-phosphate cytidylyltransferase (EC 2.7.7.60), ispD (Q8X7Y4), ispD (Q8FEJ5), ispD (Q46893). Source: Kinetic analysis of Escherichia coli 2-C-methyl-D-erythritol-4-phosphate cytidyltransferase, wild type and mutants, reveals roles of active site amino acids (PMID 15379557).
  - 2-C-Methyl-D-erythritol 4-phosphate + CTP => 4-(Cytidine 5'-diphospho)-2-C-methyl-D-erythritol + Diphosphate
  - CTP + 2-C-Methyl-D-erythritol 4-phosphate => Diphosphate + 4-(Cytidine 5'-diphospho)-2-C-methyl-D-erythritol
  - CTP + 2-C-Methyl-D-erythritol 4-phosphate => 4-(Cytidine 5'-diphospho)-2-C-methyl-D-erythritol + Diphosphate
  values for wildtype, pH 6.5, 23.0 °C: Km(2-C-Methyl-D-erythritol 4-phosphate) 0.00037 M, Km(CTP) 0.00076 M, kcat(2-C-Methyl-D-erythritol 4-phosphate) 48.4 s^-1, kcat(CTP) 48.4 s^-1, kcat(2-C-Methyl-D-erythritol 4-phosphate) 25.9 s^-1, kcat(CTP) 25.9 s^-1, kcat(CTP) 54.1 s^-1, kcat/Km(2-C-Methyl-D-erythritol 4-phosphate) 1.31e+05 M^-1 s^-1, kcat/Km(CTP) 7.1e+04 M^-1 s^-1
  values for mutant T140V, pH 6.5, 23.0 °C: Km(2-C-Methyl-D-erythritol 4-phosphate) 0.049 M, Km(CTP) 0.002 M, kcat(2-C-Methyl-D-erythritol 4-phosphate) 4 s^-1, kcat(CTP) 4 s^-1, kcat(2-C-Methyl-D-erythritol 4-phosphate) 2.7 s^-1, kcat(CTP) 2.7 s^-1, kcat(CTP) 1.21 s^-1, kcat(2-C-Methyl-D-erythritol 4-phosphate) 1.21 s^-1, kcat(CTP) 1.8 s^-1, kcat(2-C-Methyl-D-erythritol 4-phosphate) 1.8 s^-1, kcat/Km(2-C-Methyl-D-erythritol 4-phosphate) 80 M^-1 s^-1, kcat/Km(CTP) 900 M^-1 s^-1
  values for mutant R109A, pH 6.5, 23.0 °C: Km(2-C-Methyl-D-erythritol 4-phosphate) 0.1315 M, Km(CTP) 0.003 M, kcat(2-C-Methyl-D-erythritol 4-phosphate) 0.4 s^-1, kcat(CTP) 0.4 s^-1, kcat(2-C-Methyl-D-erythritol 4-phosphate) 0.27 s^-1, kcat(CTP) 0.27 s^-1, kcat(2-C-Methyl-D-erythritol 4-phosphate) 0.17 s^-1, kcat(CTP) 0.17 s^-1, kcat(2-C-Methyl-D-erythritol 4-phosphate) 0.26 s^-1, kcat(CTP) 0.26 s^-1, kcat/Km(2-C-Methyl-D-erythritol 4-phosphate) 3 M^-1 s^-1, kcat/Km(CTP) 100 M^-1 s^-1
  values for mutant D106E, pH 6.5, 23.0 °C: Km(CTP) 0.0014 M, Km(2-C-Methyl-D-erythritol 4-phosphate) 0.0155 M, kcat(CTP) 0.9 s^-1, kcat(2-C-Methyl-D-erythritol 4-phosphate) 0.9 s^-1, kcat(CTP) 0.54 s^-1, kcat(2-C-Methyl-D-erythritol 4-phosphate) 0.54 s^-1, kcat(CTP) 0.93 s^-1, kcat/Km(2-C-Methyl-D-erythritol 4-phosphate) 60 M^-1 s^-1, kcat/Km(CTP) 660 M^-1 s^-1
  values for mutant K27S, pH 6.5, 23.0 °C: Km(2-C-Methyl-D-erythritol 4-phosphate) 0.003 M, Km(CTP) 0.0011 M, kcat(2-C-Methyl-D-erythritol 4-phosphate) 0.04 s^-1, kcat(CTP) 0.04 s^-1, kcat(2-C-Methyl-D-erythritol 4-phosphate) 0.75 s^-1, kcat(CTP) 0.75 s^-1, kcat(CTP) 2.05 s^-1, kcat/Km(2-C-Methyl-D-erythritol 4-phosphate) 250 M^-1 s^-1, kcat/Km(CTP) 500 M^-1 s^-1
  values for mutant R20K, pH 6.5, 23.0 °C: Km(2-C-Methyl-D-erythritol 4-phosphate) 0.00031 M, Km(CTP) 0.0037 M, kcat(2-C-Methyl-D-erythritol 4-phosphate) 6.7 s^-1, kcat(CTP) 6.7 s^-1, kcat(2-C-Methyl-D-erythritol 4-phosphate) 21.4 s^-1, kcat(CTP) 21.4 s^-1, kcat(CTP) 53.6 s^-1, kcat/Km(2-C-Methyl-D-erythritol 4-phosphate) 6.9e+04 M^-1 s^-1, kcat/Km(CTP) 1.45e+04 M^-1 s^-1
  values for mutant R20A, pH 6.5, 23.0 °C: Km(CTP) 0.0066 M, Km(2-C-Methyl-D-erythritol 4-phosphate) 0.00328 M, kcat(CTP) 22.6 s^-1, kcat(2-C-Methyl-D-erythritol 4-phosphate) 22.6 s^-1, kcat(CTP) 52.7 s^-1, kcat(2-C-Methyl-D-erythritol 4-phosphate) 52.7 s^-1, kcat(CTP) 40.2 s^-1, kcat/Km(2-C-Methyl-D-erythritol 4-phosphate) 1.6e+04 M^-1 s^-1, kcat/Km(CTP) 6000 M^-1 s^-1
  values for mutant R19K, pH 6.5, 23.0 °C: Km(2-C-Methyl-D-erythritol 4-phosphate) 0.00074 M, Km(CTP) 0.00085 M, Km(CTP) 0.0028 M, kcat(2-C-Methyl-D-erythritol 4-phosphate) 23.2 s^-1, kcat(CTP) 23.2 s^-1, kcat(2-C-Methyl-D-erythritol 4-phosphate) 47.2 s^-1, kcat(CTP) 47.2 s^-1, kcat(CTP) 46.4 s^-1, kcat(CTP) 27.5 s^-1, kcat/Km(2-C-Methyl-D-erythritol 4-phosphate) 6.4e+04 M^-1 s^-1, kcat/Km(CTP) 5.46e+04 M^-1 s^-1, kcat/Km(CTP) 1e+04 M^-1 s^-1
  values for mutant R19A, pH 6.5, 23.0 °C: Km(2-C-Methyl-D-erythritol 4-phosphate) 0.00298 M, Km(CTP) 0.0028 M, kcat(2-C-Methyl-D-erythritol 4-phosphate) 19.6 s^-1, kcat(CTP) 19.6 s^-1, kcat(2-C-Methyl-D-erythritol 4-phosphate) 36.8 s^-1, kcat(CTP) 36.8 s^-1, kcat/Km(2-C-Methyl-D-erythritol 4-phosphate) 1.2e+04 M^-1 s^-1